STRN4 (Homo sapiens): relations recorded in Comparative Toxicogenomics Database

STRN4 is affected by 2-methylcholine [PMID 21179406]; Arsenic [PMID 25304211]; FR900359 [PMID 37730182]; Lactic Acid [PMID 30851411]; N(alpha)-methyl-L-tryptophan [PMID 31054353]; acetylsalicylic acid [PMID 11906190]; acrolein [PMID 32845096]; aflatoxin B1 [PMID 30157460]; benzo[a]pyrene [PMID 20106945, 26001963]; bisphenol A [PMID 31601247]; doxorubicin [PMID 29803840]; geldanamycin [PMID 30166341]; ivermectin [PMID 32959892]; ozone [PMID 32845096, 35430440]; valproic acid [PMID 17963808, 25979313].